MNXR170899: reaction in the MetaNetX namespace

Reaction: a guanosine in RNA (MNXM1090981) + glycolate (MNXM222) = an N(2)-(1-hydroxy-2-oxoethyl)-guanosine in RNA (MNXM1090985) + H2O (WATER)
Not balanced or not checked.
Compounds:
- a guanosine in RNA (MNXM1090981; rheaG:14855)
- glycolate (MNXM222; chebi:29805), C2H3O3, charge -1, SMILES O=C([O-])CO
- an N(2)-(1-hydroxy-2-oxoethyl)-guanosine in RNA (MNXM1090985; rheaG:14859)
- H2O (WATER; mnx:WATER), H2O, charge 0, SMILES [H]O[H]

The same reaction in each source database:
- Rhea 57292: an N(2)-(1-hydroxy-2-oxoethyl)-guanosine in RNA + H2O = a guanosine in RNA + glycolate + H(+)
